MNXR170309: reaction in the MetaNetX namespace

Reaction: H(+) + 1-O-hexadecyl-sn-glycero-3-phosphocholine + nonanedioate = 1-O-hexadecyl-2-nonadioyl-sn-glycero-3-phosphocholine + H2O
Mass and charge balanced.

The same reaction in each source database:
- Rhea 54552: 1-O-hexadecyl-2-nonadioyl-sn-glycero-3-phosphocholine + H2O = nonanedioate + 1-O-hexadecyl-sn-glycero-3-phosphocholine + H(+)
